APOF, apolipoprotein F (Homo sapiens)
=====================================

Lipid-related gene in the LIPID MAPS Proteome Database (LMP000829). Gene ID 319. UniProt Q13790.

Synonyms: Apo-F; LTIP
Alternate names: apolipoprotein F; lipid transfer inhibitor protein
Map Location: 12q13.3
Summary: The product of this gene is one of the minor apolipoproteins found in plasma. This protein forms complexes with lipoproteins and may be involved in transport and/or esterification of cholesterol. [provided by RefSeq, Jul 2008]
Function: Minor apolipoprotein that associates with LDL. Inhibits cholesteryl ester transfer protein (CETP) activity and appears to be an important regulator of cholesterol transport. Also associates to a lesser degree with VLDL, Apo-AI and Apo-AII.
Ptm: O-glycosylated with core 1 or possibly core 8 glycans.
Subcellular Location: Secreted.
Tissue Specificity: Expressed by the liver and secreted in plasma.
Reactome pathways: LDL-mediated lipid transport; Lipid digestion, mobilization, and transport; Lipoprotein metabolism; Metabolism
GO function: cholesterol binding (TAS); lipid transporter activity (TAS); receptor binding (TAS)
GO process: cholesterol efflux (IEA); cholesterol metabolic process (TAS); lipid metabolic process (TAS); lipid transport (TAS); triglyceride metabolic process (IEA)
GO component: extracellular region (NAS); high-density lipoprotein particle (IEA); low-density lipoprotein particle (IEA)
Domains: Apolipoprotein F